Fcf1 (MGI:MGI:1920986)
GO-CAM causal activity model. Organism: Mus musculus.

Annotated activities:
- Fcf1 acts causally upstream of or within endonucleolytic cleavage in 5'-ETS of tricistronic rRNA transcript (SSU-rRNA, 5.8S rRNA, LSU-rRNA) [PMID 25190460]
- Fcf1 acts causally upstream of or within endonucleolytic cleavage in ITS1 to separate SSU-rRNA from 5.8S rRNA and LSU-rRNA from tricistronic rRNA transcript (SSU-rRNA, 5.8S rRNA, LSU-rRNA) [PMID 25190460]